RNF166 protein (gene RNF166, UniProt A6H736, BMDBP02428)

Organism: Bos taurus
Type: enzyme
General function: Involved in protein binding

Associated metabolites
Zinc